MNXR117387: reaction in the MetaNetX namespace

Reaction: 18-carboxy candicinolide (MNXM147367) + a reduced two electron carrier (MNXM36) + O2 (MNXM735438) = demycosaminyl-candicidin III (MNXM148208) + Acceptor (MNXM8975) + H2O (WATER)
Not balanced or not checked.
Compounds:
- 18-carboxy candicinolide (MNXM147367; metacycM:CPD-17210), C53H72NO14, charge -1, SMILES CC1/C=C/C=C/C=C/C=C/C=C/C=C/C=C/C(O)CC2OC(O)(CC(O)CC(O)CCCC(=O)CCCC(=O)CC(=O)OC1C(C)CC(C)C(O)CC(=O)C1=CC=C(N)C=C1)CC(O)C2C(=O)[O-]
- a reduced two electron carrier (MNXM36; metacycM:Donor-H2), H4*, charge 0, SMILES [H][*]([H])([H])[H]
- O2 (MNXM735438; chebi:15379), O2, charge 0, SMILES O=O
- demycosaminyl-candicidin III (MNXM148208; metacycM:CPD-17207), C53H72NO15, charge -1, SMILES CC1/C=C/C=C/C=C/C=C/C=C/C=C/C=C/C(O)CC2OC(O)(CC(O)CC(O)CC(O)CC(=O)CCCC(=O)CC(=O)OC1C(C)CC(C)C(O)CC(=O)C1=CC=C(N)C=C1)CC(O)C2C(=O)[O-]
- Acceptor (MNXM8975; keggC:C00028)
- H2O (WATER; mnx:WATER), H2O, charge 0, SMILES [H]O[H]

The same reaction in each source database:
- MetaCyc RXN-12162: 18-carboxy candicinolide + dioxygen + a reduced two electron carrier => demycosaminyl-candicidin III + H2O + an oxidized electron carrier
- ModelSEED rxn40840: O2 + Donor-H2 + 18-carboxy candicinolide = H2O + Acceptor + demycosaminyl-candicidin D
